Tetraethylammonium
Spodoptera littoralis, Comparative Toxicogenomics Database, MeSH D019789

Effects on cell and tissue processes:
- Tetraethylammonium inhibits the reaction [alpha-xenorhabdolysin, Xenorhabdus nematophila results in increased positive regulation of cytolysis], in Hemocytes (PMID 12441337)
